Possible Homo sapiens genes, matched automatically to the figure's text: MYD88, TNF, CD4, TRAF6

Paper: PMC12548014
Pathway figure: P‐ZNPs as an adjuvant for cancer vaccines, enhancing cellular immunity (Created in BioRender
